Nitrites
Bos taurus, Comparative Toxicogenomics Database, MeSH D009573

Nitrites results in increased nitrosation of protein:
- ALB (PMID 11796706)

Interactions in context:
- 4-Chloromercuribenzenesulfonate inhibits the reaction [Nitrites results in increased nitrosation of ALB protein] (PMID 11796706)
- Dithiothreitol inhibits the reaction [Nitrites results in increased nitrosation of ALB protein] (PMID 11796706)
- Mercuric Chloride inhibits the reaction [Nitrites results in increased nitrosation of ALB protein] (PMID 11796706)
- Nitrites affects the reaction [[Heme co-treated with Hydrogen Peroxide] results in increased metabolism of ALB protein] (PMID 22056765)
- [[Nitrites results in increased reduction of Heme] which results in increased chemical synthesis of Nitrogen Dioxide] which results in increased nitrosation of ALB protein (PMID 22056765)
- [LPO protein co-treated with Hydrogen Peroxide] results in increased metabolism of Nitrites (PMID 22434701)
- TNF protein results in increased abundance of Nitrites (PMID 19092986)
